Compound: Menadiol
KEGG compound C07126

Properties
Formula: C11H10O2
Exact mass: 174.0681
Mol weight: 174.20

Classification
Lipids > PR  Prenol lipids > PR02 Quinones and hydroquinones > PR0203 Vitamin K

Comment
Same as: D08175

Cross-references
CAS: 481-85-6
PubChem: 9336
PDB-CCD: 17Z[PDBj]
NIKKAJI: J30.357G
